ZNF275 (Homo sapiens): relations recorded in Comparative Toxicogenomics Database

ZNF275 is affected by 17beta-estradiol [PMID 23019147, 31614463]; 2-methylcholine [PMID 21179406]; Aflatoxin B2 alpha [PMID 30157460]; N(alpha)-methyl-L-tryptophan [PMID 31054353]; Zinc deficiency [PMID 18593933]; aflatoxin B1 [PMID 27153756]; all-trans-retinoic acid [PMID 33167477]; aristolochic acid A [PMID 33212167]; benzo[a]pyrene [PMID 27901495]; butanal [PMID 26079696]; cisplatin [PMID 27594783]; cyclosporin A [PMID 25562108]; dicrotophos [PMID 28302478]; doxorubicin [PMID 29803840]; ethyl methanesulfonate [PMID 23649840]; lead(0) [PMID 19921347]; silicon dioxide [PMID 34973136]; sulforaphane [PMID 31838189]; sunitinib [PMID 31533062]; temozolomide [PMID 31758290]; valproic acid [PMID 29154799].